Disorganization, Meiotic Spindle
Key event 721, AOP-Wiki

Level of organisation: Cellular
Cell type: eukaryotic cell
Component: process spindle organization (GO:0007051), object spindle (GO:0005819), action decreased
Upstream events: Disruption, Microtubule dynamics
Downstream events: Altered, Meiotic chromosome dynamics
Taxa (evidence): mouse (high), human (high)
Life stages: All life stages (high)
Sex: Mixed (high)

Part of:
- Chemical binding to tubulin in oocytes leading to aneuploid offspring (AOP 106, as key event)

How it works:
The spindle is a cytoskeletal structure present in every eukaryotic cell that must form before cell division in order to properly separate chromosomes between daughter cells [Prosser and Pelletier, 2017]. The spindle organizes itself in a bipolar configuration within the cell prior to cell division. Several hundred proteins are required to assemble a functioning spindle, and microtubules are the most abundant components of the machinery. Although the function of the spindle is similar between mitotic and meiotic cells, spindle formation occurs via distinct mechanisms in female germ cells with respect to other cell types (including male germ cells) [Dumont and Desai, 2012]. This is because spindle formation is generally driven by centrioles, which are lacking in eggs [Szollosi et al., 1972; Manandhar et al., 2005]. The processes in somatic cells and male germ cells versus those operating in oocytes are briefly described below. In this key event, a bipolar spindle configuration is not achieved. Alternatively, there may be some spindle fibers that are not of the appropriate length, shape or structure to ensure that chromosomes can be properly aligned at metaphase and equally distributed between daughter cells.
Somatic cells and male germ cells:
The spindle of mitotic cells and that of male germ cells is organized by the centrosome which is composed by a pair of centrioles surrounded by an amorphous pericentriolar material containing more than 100 proteins [Andersen et al., 2003]. Many proteins that are involved in regulating microtubule dynamics and spindle assembly checkpoint (SAC) are contained in the centrosome. The centrosome is the principal microtubule-organizing center (MTOC) in mammalian cells and plays a major role in controlling microtubule dynamics, nucleation, and kinetochore–microtubule attachments [Conduit et al., 2015]. Errors in these processes lead to structural and functional abnormalities in the mitotic spindle [Rivera-Rivera and Saavedra, 2016].
Centriole and centrosome duplication are tightly coordinated with DNA replication, mitosis, and cytokinesis and play key roles in regulating transitions through the cell cycle [Chan, 2011]. The centrioles, cylindrical particles composed by nine triplet microtubules [Gogendeau et al., 2015], duplicate by forming daughter centrioles oriented at right angles with respect to the parent centrioles and then become surrounded by separate pericentriolar material during S-phase [Bettencourt-Dias and Glover, 2007]. Before mitosis, the newly formed centrosomes move to the opposite site of the nucleus and originate the two poles of the mitotic spindle [Kellog, 1989; Paintrand et a.l, 1992; Chavali et al., 2012]. Microtubules begin to radiate away from the centrosome and move toward the metaphase plate forming the mitotic spindle. During the assembly of the mitotic spindle, some microtubule fibers attach to the kinetochores on chromosomes, some radiate from the spindle poles toward the cell cortex and others extend past the metaphase plate forming a region of overlap with spindle fibers originating from the opposite centrosome [Cassimeris and Skibbens, 2003; Prosser and Pelletier, 2017]. Although a bipolar spindle can be formed in the absence of centrosomes, having too many centrosomes can result in a morphologically abnormal spindle and increase the chance of chromosome missegration [Hinchcliffe, 2014; Nigg and Holland, 2018].
Oocytes:
In mammalian oocytes, centrioles and centrosomes are absent [Manandhar et al.. 2005] and the meiotic spindle starts its growth from several MTOCs that substitute for the conventional centrosome pair. A mouse oocyte can have up to 80 of these MTOCs [Dumont and Desai, 2012]. These MTOCs gradually coalesce and surround the chromosomes [Schuh and Ellenberg, 2007]. Then, microtubules elongate forming a barrel-shape bipolar spindle. Recent data suggest that MTOCs undergo a three-step decondensation and fragmentation process that facilitate their equal distribution to the spindle poles [Clift and Schuh, 2015]. In addition, recent evidence has shown the presence of actin fibers in the mammalian oocyte spindle that are important for ensuring proper chromosome segregation [Mogessie and Schuh, 2017]. Evidence is also emerging about differences in spindle assembly between rodent and human oocytes. Specifically, human oocytes may lack MTOCs and spindle assembly is mediated by chromosomes and the small guanosine triphosphate Ran [Holubcová et al., 2015].

How it is measured or detected:
Spindle abnormalities in its structure and shape that can be recorded are: reduction of microtubule density, loss of barrel shape, monopolar or multipolar spindle, reduced distance between the poles [Ibanez et al., 2003; Shen et al., 2005; Eichenlaub-Ritter et al., 2007; Xu et al., 2012]. In addition, the use of enhanced polarizing microscope (Polscope/SpindleViewTM) allows the detection of reduction in the birefringency and reduced light retardance of the spindle, which are indicators of loss of organization, at doses below which spindle abnormalities are detected with more conventional immunofluorescence methods [Shen et al., 2005].
Spindle organization is generally assessed by fluorescent immunodetection of its components and confocal microscopy [Ibanez et al., 2003; Shen et al., 2005; Eichenlaub-Ritter et al., 2007; Xu et al., 2012]. Localization of proteins with a known role in spindle function is also assessed [Tong et al., 2002; Yao et al., 2004; Cao et al., 2005]. 3D live imaging of cells expressing fluorescent-tagged proteins provides the possibility to follow spindle function at high resolution, and to describe and measure abnormal parameters (e.g., spindle morphology, altered distance between the two poles, mono- or multipolarity) [Schuh and Ellenberg, 2007]. Enhanced polarizing microscope has also been used to assess spindle integrity in human oocytes during in vitro fertilization techniques [Wang et al., 2001a,b; Keefe et al., 2003; Staessen et al., 1997].

Taxonomic applicability:
All eukaryotic cells possess a spindle that must be properly organized for normal cellular division. Thus, this key event, although typically measured in mouse and human cells, is theoretically relevant to any eukaryotic cell type.

References:
Andersen JS, Wilkinson CJ, Mayor T, Mortensen P, Nigg EA, Mann M. 2003. Proteomic characterization of the human centrosome by protein correlation profiling. Nature 426:570-574.
Bettencourt-Dias M, Glover DM. 2007. Centrosome biogenesis and function: centrosomics brings new understanding. Nat Rev Mol Cell Biol 8:451-463.
Cao Y-K, Zhong Z-S, Chen D-Y, Zhang G-X, Schatten H, Sun Q-Y. 2005. Cell cycle-dependent localization and possible roles of the small GTPase Ran in mouse oocyte maturation, fertilization and early cleavage. Reproduction 130:431-440.
Cassimeris L, Skibbens RV. 2003. Regulated assembly of the mitotic spindle: a perspective from two ends. Curr Issues Mol Biol 5:99-112.
Chan JY. 2011. A clinical overview of centrosome amplification in human cancers. Int J Biol Sci 7:1122-1144.
Chavali PL, Peset I, Gergely F. 2012. Centrosomes and mitotic poles: a recent liason? Biochem Soc Trans 43:13-18.
Conduit PT, Wainman A, Raff JW. 2015. Centrosome function and assembly in animal cells. Nat Rev Mol Cell Biol 16:611-624.
Clift D, Schuh M. 2015. A three-step MTOC fragmentation mechanism facilitate bipolar spindle assembly in mouse oocytes. Nat Commun 6:7217, 10.1038/ncomm8217.
Dumont J, Desai A. 2012. Acentrosomal spindle assembly and chromosome segregation during oocyte meiosis. Trends Cell Biol 22: 241-249.
Eichenlaub-Ritter U, Winterscheidt U, Vogt E, Shen Y, Tinneberg HR, Sorensen R. 2007. 2-methoxyestradiol induces spindle aberrations, chromosome congression failure, and nondisjunction in mouse oocytes. Biol Reprod 76:784-793.
Gogendeau D, Guichard P, Tassin AM. 2015. Purification of centrosomes from mammalian cell lines. Methods Cell Biol. 129:171-189.
Hinchcliffe EH. 2014. Centrosomes and the art of mitotic spindle maintenance. Int Rev Cell Mol Biol 313:179-217.
Holubcová Z, Blayney M, Elder K, Schuh M. 2015. Error-prone chromosome-mediated spindle assembly favors chromosome segregation defects in human oocytes. Science 348:1143-1147.
Ibanez E, Albertini DF, Overstrom EW. 2003. Demecolcine-induced oocyte enucleation for somatic cell cloning: coordination between cell-cycle egress, kinetics of cortical cytoskeletal interactions, and second polar body extrusion. Biol Reprod 68:1249-1258.
Keefe D, Liu L, Wang W, Silva C. 2003. Imaging meiotic spindles by polarization light microscopy: principles and applications to IVF. Reprod Biomed Online 7:24–29.
Kellog DR. 1989. Centrosomes. Organizing cytoplasmic events. Nature 340:99-100.
Manandhar G, Schatten H, Sutovsky P. 2005. Centrosome reduction during gametogenesis and its significance. Biol Reprod 72:2-13.
Marchetti F, Massarotti A, Yauk CL, Pacchierotti F, Russo A. 2016. The adverse outcome pathway (AOP) for chemical binding to tubulin in oocytes leading to aneuploid offspring. Environ Mol Mutagen 57:87-113.
Mogessie B, Schuh M. 2017. Actin protects mammalian eggs against chromosome segregation errors. Science Aug 25;357(6353). pii: eaal1647.
Nigg EA, Holland AI. 2018. Once and only once: mechanisms of centriole duplication and their deregulation in disease. Nat Rev Mol Cell BIol 19:297-312.
Paintrand M, Moudjou M, Delacroix H, Bornens M. 1992. Centrosome organization and centriole architecture: their sensitivity to divalent cations. J Struct Biol 108:107–128.
Prosser SL, Pelletier L. 2017. Mitotic spindle assembly in animal cells: a fine balancing act. Nat Rev Mol Cell Biol 18:187-201.
Rivera-Rivera Y, Saavedra HI. Centrosome - a promising anti-cancer target. 2016. Biologics 10:167-176.
Schuh M, Ellenberg J. 2007. Self-organization of MTOCs replaces centrosome function during acentrosomal spindle assembly in live mouse oocytes. Cell 130:484-498.
Shen Y, Betzendahl I, Sun F, Tinneberg HR, Eichenlaub-Ritter U. 2005. Non-invasive method to assess genotoxicity of nocodazole interfering with spindle formation in mammalian oocytes. Reprod Toxicol 19:459-471.
Staessen C, Van Steirteghem AC. 1997. The chromosomal constitution of embryos developing from abnormally fertilized oocytes after intracytoplasmic sperm injection and and conventional in-vitro fertilization. Hum Reprod 12:321–327.
Szollosi D, Calarco P, Donahue RP. 1972. Absence of centrioles in the first and second meiotic spindles of mouse oocytes. J Cell Sci 11:521-541.
Tong C, Fan H-Y, Lian L, Li S-W, Chen D-Y, Schatten H, Sun Q-Y. 2002. Polo-like kinase-1 is a pivotal regulator of microtubule assembly during mouse oocyte meiotic maturation, fertilization, and early embryonic mitosis. Biol Reprod 67:546-554.
Wang WH, Meng L, Hackett RJ, Odenbourg R, Keefe DL. 2001a. The spindle observation and its relationship with fertilization after intracytoplasmic sperm injection in living human oocytes. Fertil Steril 75:348–353.
Wang WH, Meng L, Hackett RJ, Odenbourg R, Keefe DL. 2001b. Limited recovery of meiotic spindles in living human oocytes after cooling–rewarming observed using polarized light microscopy. Hum Reprod 16:2374–2378.
Xu XL, Ma W, Zhu YB, Wang C, Wang BY, An N, An L, Liu Y, Wu ZH, Tian JH. 2012. The microtubule-associated protein ASPM regulates spindle assembly and meiotic progression in mouse oocytes. PLoS One 7:e49303.
Yao LJ, Fan HY, Tong C, Chen DY, Schatten H, Sun QY. 2003. Polo-like kinase-1 in porcine oocyte meiotic maturation, fertilization and early embryonic mitosis. Cell Mol Biol 49:399-405.
Yao L-J, Zhong Z-S, Zhang L-S, Chen D-Y, Schatten H, Sun Q-Y. 2004. Aurora-A is a critical regulator of microtubule assembly and nuclear activity in mouse oocytes, fertilized eggs, and early embryos. Biol Reprod 70:1392-1399.